# Populus deltoides pollen Drug Metabolism (SMP0128332)

Organism: Homo sapiens
Category: Metabolite Pathway / Metabolic

## Compounds and other labels in the diagram
Amino acids; Protein